Pathway: L-isoleucine biosynthesis
Organism: Magnetococcus marinus (strain ATCC BAA-1437 / JCM 17883 / MC-1)

Class: Amino-acid biosynthesis

Sub-pathway: L-isoleucine from 2-oxobutanoate
Step 2 of 4: Ketol-acid reductoisomerase (NADP(+)), gene ilvC (Mmc1_0900), UniProt A0L626, EC 1.1.1.86
  (2R)-2,3-dihydroxy-3-methylbutanoate + NADP(+) = (2S)-2-acetolactate + NADPH + H(+) [RHEA:22068]
  (2R,3R)-2,3-dihydroxy-3-methylpentanoate + NADP(+) = (S)-2-ethyl-2-hydroxy-3-oxobutanoate + NADPH + H(+) [RHEA:13493]
  Cofactors: Mg(2+)
  Function: Involved in the biosynthesis of branched-chain amino acids (BCAA). Catalyzes an alkyl-migration followed by a ketol-acid reduction of (S)-2-acetolactate (S2AL) to yield (R)-2,3-dihydroxy-isovalerate. In the isomerase reaction, S2AL is rearranged via a Mg-dependent methyl migration to produce 3-hydroxy-3-methyl-2-ketobutyrate (HMKB). In the reductase reaction, this 2-ketoacid undergoes a metal-dependent reduction by NADPH to yield (R)-2,3-dihydroxy-isovalerate.
  Evidence for the pathway: by sequence model
Step 3 of 4: Dihydroxy-acid dehydratase, gene ilvD (Mmc1_1838), UniProt A0L8Q3, EC 4.2.1.9
  (2R)-2,3-dihydroxy-3-methylbutanoate => 3-methyl-2-oxobutanoate + H2O [RHEA:24809]
  (2R,3R)-2,3-dihydroxy-3-methylpentanoate => (S)-3-methyl-2-oxopentanoate + H2O [RHEA:27694]
  Cofactors: [2Fe-2S] cluster, Mg(2+)
  Evidence for the pathway: by sequence model
